Caption: The regulatory pathway of anthocyanin biosynthesis in plants. NAC, WRKY, MADS-box can interact with MYB to form BMW complex and positively regulate the expression of anthocyanin synthetic genes. In the regulatory pathway, the expression of NAC, MYB is regulated by HY5, NAC, and WRKY, and the expression of WRKY is also regulated by HY5. However, some negative regulators such as VvMYBC2-L1, AtMYB4, FaMYB1 belonging to R2R3-MYBs, SlTRY, SlMYBATV, AtCPC, and AtMYBL2 belonging to R3-MYBs interact with bHLH to compete with MYB and disturb the MBW complex. Another negative regulator SPL can also interact with bHLH to affect MYB-bHLH-WD40 complex. The transcription factor HY5 and MBW complex which consists of different MYB proteins such as SlAN2 and SlAN2-like and bHLH proteins such as SlAN1 and SlJAF13 in tomato can bind to the promoters of different anthocyanin synthetic genes to activate their transcription and accumulate anthocyanin in specific vegetative tissue or fruits.
Paper: Light Induced Regulation Pathway of Anthocyanin Biosynthesis in Plants. Yanyun Ma, et al. Int J Mol Sci. 2021 Oct;22(20):11116. PMC8538450, F2
Pathway figure: Light Induced Regulation Pathway of Anthocyanin Biosynthesis in Plants
